Pathway figure: AXL kinase-mediated astrocytic phagocytosis modulates outcomes of traumatic brain injury
Paper: AXL kinase-mediated astrocytic phagocytosis modulates outcomes of traumatic brain injury. Hang Zhou, et al. J Neuroinflammation. 2021;18:154. PMC8264993, F8
Possible Homo sapiens genes, matched automatically to the figure's text: GAS6, AXL, ABCA1
Possible Mus musculus genes, matched automatically to the figure's text: Gas6, Axl, Abca1

Caption: The schematic diagram demonstrating that AXL which initially activated by microglia derived GAS6 modulates transformation of astrocytes from resting to phagocytic phenotype through STAT1-ABCA1 signaling pathway to alleviate the inflammation and ROS injury after TBI
